Pathway figure: Metabolic pathway changes in AKI
Paper: Serum Metabolomic Profiles from Patients with Acute Kidney Injury: A Pilot Study. Jinchun Sun, et al. J Chromatogr B Analyt Technol Biomed Life Sci. ;893-894:107-113. PMC3325145, F4
Candidate Homo sapiens genes, from OCR of the figure and alias matching: ACSM3
